Category: EMP-PMP22-LIM;StructuralAndAdhesion
Organism: Homo sapiens
Source: Surfaceome, subclasses

Members (4):
EMP1, EMP2, EMP3, LIM2